SBML model, repository COVID-19-Causal-Reasoning/CovidPathways: Pyrimidine_deprivation_stable


Species
- MRE11:RAD50:DNA_complex_Endoplamatic reticulum: symbol csa24; levels 0-1
- STING:TBK1_complex_Perinuclear Golgi: symbol csa20; levels 0-1
- cGAMP:STING_complex_Perinuclear Golgi: symbol csa4; levels 0-1
- STING:TBK1_complex_Endolysozome: symbol csa5; levels 0-1
- IFNA1 expression complex_complex: symbol csa8; levels 0-1
- MRE11:RAD50:DNA_complex_Pulmonary endothelial cell: symbol csa10; levels 0-1
- cGAMP:STING:LC3_complex: symbol csa13; levels 0-1
- NF-kB_complex: symbol csa19; levels 0-1; fixed
- cGAMP:STING_complex_Endoplamatic reticulum: symbol csa3; levels 0-1
- cGAMP-STING_complex: symbol csa11; levels 0-1
- cGAS:dsDNA_complex: symbol csa1; levels 0-1
- L-Gln_simple_molecule: symbol sa1; levels 0-1; fixed
- CAP_space_simple_molecule: symbol sa2; levels 0-1
- N-carbamoyl-L-aspartate_simple_molecule: symbol sa3; levels 0-1
- (S)-dihydroorotate_simple_molecule: symbol sa4; levels 0-1
- orotate_simple_molecule: symbol sa6; levels 0-1
- HCO3-simple_molecule: symbol sa7; levels 0-1; fixed
- H2O_simple_molecule_Pulmonary endothelial cell: symbol sa8; levels 0-1; fixed
- ATP_simple_molecule_Pulmonary endothelial cell: symbol sa9; levels 0-1; fixed
- L-Glu_simple_molecule: symbol sa10; levels 0-1; fixed
- ADP_simple_molecule: symbol sa13; levels 0-1; fixed
- Pi_space_simple_molecule_Pulmonary endothelial cell: symbol sa14; levels 0-1; fixed
- Pi_space_simple_molecule_Pulmonary endothelial cell: symbol sa15; levels 0-1; fixed
- L-Asp_space_simple_molecule: symbol sa16; levels 0-1; fixed
- H+space_simple_molecule: symbol sa17; levels 0-1; fixed
- H2O_simple_molecule_Pulmonary endothelial cell: symbol sa18; levels 0-1; fixed
- CAD: symbol sa19; levels 0-1; fixed
- QH2_simple_molecule: symbol sa20; levels 0-1; fixed
- CoQ_simple_molecule: symbol sa21; levels 0-1; fixed
- dihydroorotate_space_dehydrogenase_space_holoenzyme_simple_molecule: symbol sa22; levels 0-1; fixed
- orotidine_space_5'-monophosphate_simple_molecule: symbol sa23; levels 0-1
- UMPS: symbol sa25; levels 0-1; fixed
- CO2_simple_molecule: symbol sa26; levels 0-1; fixed
- UMP_simple_molecule: symbol sa27; levels 0-1
- PPi_space_[cytosol]_simple_molecule: symbol sa28; levels 0-1; fixed
- PRPP_simple_molecule: symbol sa29; levels 0-1; fixed
- uridine_simple_molecule: symbol sa30; levels 0-1
- cytidine_simple_molecule: symbol sa31; levels 0-1; fixed
- CDA: symbol sa32; levels 0-1; fixed
- UCK: symbol sa33; levels 0-1; fixed
- CMP_simple_molecule: symbol sa34; levels 0-1
- UDP_simple_molecule: symbol sa35; levels 0-1
- CDP_simple_molecule: symbol sa36; levels 0-1
- CMPK: symbol sa39; levels 0-1; fixed
- UTP_simple_molecule: symbol sa40; levels 0-1
- CTP_simple_molecule: symbol sa41; levels 0-1
- NDPK_Pulmonary endothelial cell: symbol sa42; levels 0-1; fixed
- CTPS: symbol sa43; levels 0-1; fixed
- dUDP_simple_molecule: symbol sa45; levels 0-1
- dCDP_simple_molecule: symbol sa46; levels 0-1
- dUTP_simple_molecule: symbol sa47; levels 0-1
- dCTP_simple_molecule_Pulmonary endothelial cell: symbol sa48; levels 0-1
- RNR: symbol sa49; levels 0-1; fixed
- NDPK_Pulmonary endothelial cell: symbol sa51; levels 0-1; fixed
- dUMP_simple_molecule: symbol sa52; levels 0-1
- dCTP_simple_molecule_Pulmonary endothelial cell: symbol sa53; levels 0-1
- dUTPase: symbol sa54; levels 0-1; fixed
- dCTPase: symbol sa56; levels 0-1; fixed
- dCMP deaminase: symbol sa57; levels 0-1; fixed
- dTMP_simple_molecule: symbol sa58; levels 0-1
- TS: symbol sa59; levels 0-1; fixed
- dTDP_simple_molecule: symbol sa60; levels 0-1
- TK: symbol sa61; levels 0-1; fixed
- dTTP_simple_molecule: symbol sa62; levels 0-1
- P1788_simple_molecule: symbol sa64; levels 0-1; fixed
- induction of cellular immune response_phenotype: symbol sa74; levels 0-1
- Teriflunomide_drug: symbol sa76; levels 0-1; fixed
- dsDNA_simple_molecule: symbol sa77; levels 0-1; fixed
- cGAS: symbol sa78; levels 0-1; fixed
- TBK1: symbol sa80; levels 0-1; fixed
- ATP_simple_molecule_Pulmonary endothelial cell: symbol sa81; levels 0-1; fixed
- GTP_simple_molecule: symbol sa82; levels 0-1; fixed
- cGAMP_simple_molecule: symbol sa83; levels 0-1
- IRF3_phosphorylated: symbol sa85; levels 0-1
- IFNB1_rna: symbol sa89; levels 0-1
- IFNA1: symbol sa90; levels 0-1
- IFNB1: symbol sa91; levels 0-1
- SAR1A: symbol sa92; levels 0-1; fixed
- WIPI2: symbol sa93; levels 0-1; fixed
- MRE11: symbol sa96; levels 0-1; fixed
- STING_Endoplamatic reticulum: symbol sa98; levels 0-1; fixed
- STING_Perinuclear Golgi: symbol sa100; levels 0-1
- RNA biosynthesis_phenotype: symbol sa140; levels 0-1; GO:0032774
- DNA biosynthesis_phenotype: symbol sa141; levels 0-1; fixed; GO:0071897
- DNA_gene: symbol sa142; levels 0-1
- virus replication_phenotype: symbol sa143; levels 0-1; fixed
- IFNA1_rna: symbol sa88; levels 0-1

Logical rules
- MRE11:RAD50:DNA_complex_Endoplamatic reticulum: level 1 if csa10 = 1; otherwise 0
   inputs: MRE11:RAD50:DNA_complex_Pulmonary endothelial cell (activates)
- STING:TBK1_complex_Perinuclear Golgi: level 1 if sa80 = 1 and csa4 = 1 or sa80 = 1 and sa100 = 1; otherwise 0
   inputs: TBK1 (activates), cGAMP:STING_complex_Perinuclear Golgi (activates), STING_Perinuclear Golgi (activates)
- cGAMP:STING_complex_Perinuclear Golgi: level 1 if csa3 = 1; otherwise 0
   inputs: cGAMP:STING_complex_Endoplamatic reticulum (activates)
- STING:TBK1_complex_Endolysozome: level 1 if csa20 = 1; otherwise 0
   inputs: STING:TBK1_complex_Perinuclear Golgi (activates)
- IFNA1 expression complex_complex: level 1 if csa19 = 1; otherwise 0
   inputs: NF-kB_complex (activates)
- MRE11:RAD50:DNA_complex_Pulmonary endothelial cell: level 1 if sa77 = 1 and sa96 = 1; otherwise 0
   inputs: dsDNA_simple_molecule (activates), MRE11 (activates)
- cGAMP:STING:LC3_complex: level 1 if sa93 = 1 or csa11 = 1; otherwise 0
   inputs: WIPI2 (activates), cGAMP-STING_complex (activates)
- cGAMP:STING_complex_Endoplamatic reticulum: level 1 if sa83 = 1 and sa98 = 1; otherwise 0
   inputs: cGAMP_simple_molecule (activates), STING_Endoplamatic reticulum (activates)
- cGAMP-STING_complex: level 1 if csa3 = 1 and sa92 = 1; otherwise 0
   inputs: cGAMP:STING_complex_Endoplamatic reticulum (activates), SAR1A (activates)
- cGAS:dsDNA_complex: level 1 if sa77 = 1 and sa78 = 1; otherwise 0
   inputs: dsDNA_simple_molecule (activates), cGAS (activates)
- CAP_space_simple_molecule: level 1 if sa1 = 1 and sa19 = 1; otherwise 0
   inputs: L-Gln_simple_molecule (activates), CAD (activates)
   Reaction (id=reaction_glyph_7__reaction_73577, name=L-glutamine + 2 ATP + HCO3- + H2O => carbamoyl phosphate + L-glutamate + 2 ADP + orthophosphate; R-HSA-8956320_pyrimidine_biosynth-fixed.xml) The synthesis of carbamoyl phosphate from glutamine, bicarbonate, and ATP is catalyzed by the carbamoyl-phosphate synthase (glutamine-hydrolyzing) activity of cytosolic trifunctional CAD (carbamoyl-phosphate synthetase 2, aspartate transcarbamylase, and dihydroorotase) protein (Ito and Uchino 1973; Iwahana et al. 1996). The purified human protein is active in several different oligomerization states, as
- N-carbamoyl-L-aspartate_simple_molecule: level 1 if sa2 = 1 and sa19 = 1; otherwise 0
   inputs: CAP_space_simple_molecule (activates), CAD (activates)
   Reaction (id=reaction_glyph_7__reaction_73577, name=L-glutamine + 2 ATP + HCO3- + H2O => carbamoyl phosphate + L-glutamate + 2 ADP + orthophosphate; R-HSA-8956320_pyrimidine_biosynth-fixed.xml) The synthesis of carbamoyl phosphate from glutamine, bicarbonate, and ATP is catalyzed by the carbamoyl-phosphate synthase (glutamine-hydrolyzing) activity of cytosolic trifunctional CAD (carbamoyl-phosphate synthetase 2, aspartate transcarbamylase, and dihydroorotase) protein (Ito and Uchino 1973; Iwahana et al. 1996). The purified human protein is active in several different oligomerization states, as
- (S)-dihydroorotate_simple_molecule: level 1 if sa3 = 1 and sa19 = 1; otherwise 0
   inputs: N-carbamoyl-L-aspartate_simple_molecule (activates), CAD (activates)
   Reaction (id=reaction_glyph_7__reaction_73577, name=L-glutamine + 2 ATP + HCO3- + H2O => carbamoyl phosphate + L-glutamate + 2 ADP + orthophosphate; R-HSA-8956320_pyrimidine_biosynth-fixed.xml) The synthesis of carbamoyl phosphate from glutamine, bicarbonate, and ATP is catalyzed by the carbamoyl-phosphate synthase (glutamine-hydrolyzing) activity of cytosolic trifunctional CAD (carbamoyl-phosphate synthetase 2, aspartate transcarbamylase, and dihydroorotase) protein (Ito and Uchino 1973; Iwahana et al. 1996). The purified human protein is active in several different oligomerization states, as
- orotate_simple_molecule: level 1 if sa4 = 1 and sa22 = 1 and sa64 = 0 and sa76 = 0; otherwise 0
   inputs: (S)-dihydroorotate_simple_molecule (activates), dihydroorotate_space_dehydrogenase_space_holoenzyme_simple_molecule (activates), P1788_simple_molecule (inhibits), Teriflunomide_drug (inhibits)
   Reaction (id=reaction_glyph_7__reaction_73577, name=L-glutamine + 2 ATP + HCO3- + H2O => carbamoyl phosphate + L-glutamate + 2 ADP + orthophosphate; R-HSA-8956320_pyrimidine_biosynth-fixed.xml) The synthesis of carbamoyl phosphate from glutamine, bicarbonate, and ATP is catalyzed by the carbamoyl-phosphate synthase (glutamine-hydrolyzing) activity of cytosolic trifunctional CAD (carbamoyl-phosphate synthetase 2, aspartate transcarbamylase, and dihydroorotase) protein (Ito and Uchino 1973; Iwahana et al. 1996). The purified human protein is active in several different oligomerization states, as
- orotidine_space_5'-monophosphate_simple_molecule: level 1 if sa6 = 1 and sa25 = 1; otherwise 0
   inputs: orotate_simple_molecule (activates), UMPS (activates)
   Reaction (id=reaction_glyph_7__reaction_73577, name=L-glutamine + 2 ATP + HCO3- + H2O => carbamoyl phosphate + L-glutamate + 2 ADP + orthophosphate; R-HSA-8956320_pyrimidine_biosynth-fixed.xml) The synthesis of carbamoyl phosphate from glutamine, bicarbonate, and ATP is catalyzed by the carbamoyl-phosphate synthase (glutamine-hydrolyzing) activity of cytosolic trifunctional CAD (carbamoyl-phosphate synthetase 2, aspartate transcarbamylase, and dihydroorotase) protein (Ito and Uchino 1973; Iwahana et al. 1996). The purified human protein is active in several different oligomerization states, as
- UMP_simple_molecule: level 1 if sa30 = 1 and sa33 = 1 or sa23 = 1 and sa25 = 1; otherwise 0
   inputs: uridine_simple_molecule (activates), UCK (activates), orotidine_space_5'-monophosphate_simple_molecule (activates), UMPS (activates)
   Reaction (id=reaction_glyph_7__reaction_73577, name=L-glutamine + 2 ATP + HCO3- + H2O => carbamoyl phosphate + L-glutamate + 2 ADP + orthophosphate; R-HSA-8956320_pyrimidine_biosynth-fixed.xml) The synthesis of carbamoyl phosphate from glutamine, bicarbonate, and ATP is catalyzed by the carbamoyl-phosphate synthase (glutamine-hydrolyzing) activity of cytosolic trifunctional CAD (carbamoyl-phosphate synthetase 2, aspartate transcarbamylase, and dihydroorotase) protein (Ito and Uchino 1973; Iwahana et al. 1996). The purified human protein is active in several different oligomerization states, as
- uridine_simple_molecule: level 1 if sa31 = 1 and sa32 = 1; otherwise 0
   inputs: cytidine_simple_molecule (activates), CDA (activates)
- CMP_simple_molecule: level 1 if sa31 = 1 and sa33 = 1; otherwise 0
   inputs: cytidine_simple_molecule (activates), UCK (activates)
- UDP_simple_molecule: level 1 if sa27 = 1 and sa39 = 1; otherwise 0
   inputs: UMP_simple_molecule (activates), CMPK (activates)
- CDP_simple_molecule: level 1 if sa34 = 1 and sa39 = 1; otherwise 0
   inputs: CMP_simple_molecule (activates), CMPK (activates)
- UTP_simple_molecule: level 1 if sa35 = 1 and sa42 = 1; otherwise 0
   inputs: UDP_simple_molecule (activates), NDPK_Pulmonary endothelial cell (sa42) (activates)
- CTP_simple_molecule: level 1 if sa36 = 1 and sa42 = 1 or sa40 = 1 and sa43 = 1; otherwise 0
   inputs: CDP_simple_molecule (activates), NDPK_Pulmonary endothelial cell (sa42) (activates), UTP_simple_molecule (activates), CTPS (activates)
- dUDP_simple_molecule: level 1 if sa35 = 1 and sa49 = 1; otherwise 0
   inputs: UDP_simple_molecule (activates), RNR (activates)
- dCDP_simple_molecule: level 1 if sa36 = 1 and sa49 = 1; otherwise 0
   inputs: CDP_simple_molecule (activates), RNR (activates)
- dUTP_simple_molecule: level 1 if sa45 = 1 and sa51 = 1; otherwise 0
   inputs: dUDP_simple_molecule (activates), NDPK_Pulmonary endothelial cell (sa51) (activates)
- dCTP_simple_molecule_Pulmonary endothelial cell (sa48): level 1 if sa46 = 1 and sa51 = 1; otherwise 0
   inputs: dCDP_simple_molecule (activates), NDPK_Pulmonary endothelial cell (sa51) (activates)
- dUMP_simple_molecule: level 1 if sa47 = 1 and sa54 = 1; otherwise 0
   inputs: dUTP_simple_molecule (activates), dUTPase (activates)
- dCTP_simple_molecule_Pulmonary endothelial cell (sa53): level 1 if sa48 = 1 and sa56 = 1 or sa52 = 1 and sa57 = 1; otherwise 0
   inputs: dCTP_simple_molecule_Pulmonary endothelial cell (sa48) (activates), dCTPase (activates), dUMP_simple_molecule (activates), dCMP deaminase (activates)
- dTMP_simple_molecule: level 1 if sa52 = 1 and sa59 = 1; otherwise 0
   inputs: dUMP_simple_molecule (activates), TS (activates)
- dTDP_simple_molecule: level 1 if sa58 = 1 and sa61 = 1; otherwise 0
   inputs: dTMP_simple_molecule (activates), TK (activates)
- dTTP_simple_molecule: level 1 if sa60 = 1; otherwise 0
   inputs: dTDP_simple_molecule (activates)
- induction of cellular immune response_phenotype: level 1 if sa4 = 1; otherwise 0
   inputs: (S)-dihydroorotate_simple_molecule (activates)
- cGAMP_simple_molecule: level 1 if sa81 = 1 and sa82 = 1 and csa1 = 1; otherwise 0
   inputs: ATP_simple_molecule_Pulmonary endothelial cell (sa81) (activates), GTP_simple_molecule (activates), cGAS:dsDNA_complex (activates)
- IRF3_phosphorylated: level 1 if csa5 = 1; otherwise 0
   inputs: STING:TBK1_complex_Endolysozome (activates)
- IFNB1_rna: level 1 if csa8 = 1; otherwise 0
   inputs: IFNA1 expression complex_complex (activates)
- IFNA1: level 1 if sa88 = 1; otherwise 0
   inputs: IFNA1_rna (activates)
- IFNB1: level 1 if sa89 = 1; otherwise 0
   inputs: IFNB1_rna (activates)
- STING_Perinuclear Golgi: level 1 if sa98 = 1 and csa24 = 1; otherwise 0
   inputs: STING_Endoplamatic reticulum (activates), MRE11:RAD50:DNA_complex_Endoplamatic reticulum (activates)
- RNA biosynthesis_phenotype: level 1 if sa40 = 1 or sa41 = 1; otherwise 0
   inputs: UTP_simple_molecule (activates), CTP_simple_molecule (activates)
- DNA_gene: level 1 if sa77 = 1 and sa141 = 1 and sa143 = 0; otherwise 0
   inputs: dsDNA_simple_molecule (activates), DNA biosynthesis_phenotype (activates), virus replication_phenotype (inhibits)
- IFNA1_rna: level 1 if csa8 = 1; otherwise 0
   inputs: IFNA1 expression complex_complex (activates)